Sox4os PMID:26802803
GO-CAM causal activity model. Organism: Mus musculus.

Activities:
1. mRNA binding, enabled by MGI:4454897 [direct assay: PMID 26802803]
   input: Sox4 [PMID 26802803]
   occurs in: cytoplasm [PMID 26802803]; brain [PMID 26802803]
2. miRNA binding, enabled by Sox4 [direct assay: PMID 26802803]
   input: MGI:4454897 [PMID 26802803]
   occurs in: cytoplasm [PMID 26802803]; brain [PMID 26802803]

Gene products: MGI:4454897, Sox4